Pathway: L-methionine biosynthesis via salvage pathway
Organism: Monosiga brevicollis (Choanoflagellate)

Class: Amino-acid biosynthesis

Sub-pathway: L-methionine from S-methyl-5-thio-alpha-D-ribose 1-phosphate
Step 1 of 6: Methylthioribose-1-phosphate isomerase, gene 34861, UniProt A9UQ62, EC 5.3.1.23
  5-(methylsulfanyl)-alpha-D-ribose 1-phosphate = 5-(methylsulfanyl)-D-ribulose 1-phosphate [RHEA:19989]
  Location: Cytoplasm. Nucleus
  Evidence for the pathway: by sequence model
Step 2 of 6: Probable methylthioribulose-1-phosphate dehydratase, gene 29994, UniProt A9VCQ2, EC 4.2.1.109
  5-(methylsulfanyl)-D-ribulose 1-phosphate = 5-methylsulfanyl-2,3-dioxopentyl phosphate + H2O [RHEA:15549]
  Cofactors: Zn(2+)
  Location: Cytoplasm
  Function: Catalyzes the dehydration of methylthioribulose-1-phosphate (MTRu-1-P) into 2,3-diketo-5-methylthiopentyl-1-phosphate (DK-MTP-1-P).
  Evidence for the pathway: by sequence model
Step 3 of 6: Enolase-phosphatase E1, gene 26645, UniProt A9V2Y9, EC 3.1.3.77
  5-methylsulfanyl-2,3-dioxopentyl phosphate + H2O = 1,2-dihydroxy-5-(methylsulfanyl)pent-1-en-3-one + phosphate [RHEA:21700]
  Cofactors: Mg(2+)
  Location: Cytoplasm. Nucleus
  Function: Bifunctional enzyme that catalyzes the enolization of 2,3-diketo-5-methylthiopentyl-1-phosphate (DK-MTP-1-P) into the intermediate 2-hydroxy-3-keto-5-methylthiopentenyl-1-phosphate (HK-MTPenyl-1-P), which is then dephosphorylated to form the acireductone 1,2-dihydroxy-3-keto-5-methylthiopentene (DHK-MTPene).
  Evidence for the pathway: by sequence model
Step 4 of 6: Enolase-phosphatase E1, gene 26645, UniProt A9V2Y9, EC 3.1.3.77
  5-methylsulfanyl-2,3-dioxopentyl phosphate + H2O = 1,2-dihydroxy-5-(methylsulfanyl)pent-1-en-3-one + phosphate [RHEA:21700]
  Cofactors: Mg(2+)
  Location: Cytoplasm. Nucleus
  Function: Bifunctional enzyme that catalyzes the enolization of 2,3-diketo-5-methylthiopentyl-1-phosphate (DK-MTP-1-P) into the intermediate 2-hydroxy-3-keto-5-methylthiopentenyl-1-phosphate (HK-MTPenyl-1-P), which is then dephosphorylated to form the acireductone 1,2-dihydroxy-3-keto-5-methylthiopentene (DHK-MTPene).
  Evidence for the pathway: by sequence model
Step 5 of 6: Acireductone dioxygenase, gene 12562, UniProt A9VCM7, EC 1.13.11.54, 1.13.11.53
  1,2-dihydroxy-5-(methylsulfanyl)pent-1-en-3-one + O2 = 4-methylsulfanyl-2-oxobutanoate + formate + 2 H(+) [RHEA:24504]
  1,2-dihydroxy-5-(methylsulfanyl)pent-1-en-3-one + O2 = 3-(methylsulfanyl)propanoate + CO + formate + 2 H(+) [RHEA:14161]
  Cofactors: Fe(2+), Ni(2+)
  Location: Cytoplasm. Nucleus
  Function: Catalyzes 2 different reactions between oxygen and the acireductone 1,2-dihydroxy-3-keto-5-methylthiopentene (DHK-MTPene) depending upon the metal bound in the active site. Fe-containing acireductone dioxygenase (Fe-ARD) produces formate and 2-keto-4-methylthiobutyrate (KMTB), the alpha-ketoacid precursor of methionine in the methionine recycle pathway. Ni-containing acireductone dioxygenase (Ni-ARD) produces methylthiopropionate, carbon monoxide and formate, and does not lie on the methionine recycle pathway.
  Evidence for the pathway: by sequence model
